MNXR202354: [methyl-Co(III) methoxylated-aromatic-compound-specific corrinoid protein]--tetrahydromethanopterin methyltransferase

Reaction: 5,6,7,8-tetrahydromethanopterin + methyl-Co(III)-[methoxylated-aromatic-compound-specific corrinoid protein] = 5-methyl-5,6,7,8-tetrahydromethanopterin + Co(I)-[methoxylated-aromatic-compound-specific corrinoid protein]
Not balanced or not checked.
EC numbers: 2.1.1.384 ([methyl-Co(III) methoxylated-aromatic-compound-specific corrinoid protein]--tetrahydromethanopterin methyltransferase)

The same reaction in each source database:
- Rhea 75867: 5,6,7,8-tetrahydromethanopterin + methyl-Co(III)-[methoxylated-aromatic-compound-specific corrinoid protein] = 5-methyl-5,6,7,8-tetrahydromethanopterin + Co(I)-[methoxylated-aromatic-compound-specific corrinoid protein] + H(+)
